Regulator: WNT7A (Wnt family member 7A)
Species: Homo sapiens
Database: CollecTRI2
Regulator class: other regulator or complex
Content: signed links from curated resources and from text mining of abstracts (ExTRI2); counts in brackets are statements of an increase or a decrease

Activated targets (2):
- MMP10 (matrix metallopeptidase 10): SIGNOR (2 up, 0 down); PMID 29549123
- MMP1 (matrix metallopeptidase 1): SIGNOR (2 up, 0 down); PMID 29549123

Repressed targets (1):
- SPRY4 (sprouty RTK signaling antagonist 4): SIGNOR (0 up, 3 down); PMID 15705594
